FCGR2B: pathway-derived functional interactions
Reactome functional interaction network. Organism: Homo sapiens.

FCGR2B acts on [activation, same complex, shared input] DOK1, INPP5D, RASA1.
FCGR2B acts on [activation] CSK.
FCGR2B inhibits (-) [inhibition] RAF1.
FCGR2B inhibits (-) and is acted on by [activation, inhibition] HRAS.
FCGR2B is functionally linked, without direction, to [same complex, shared input] CD79A, CD79B, FCER1A, FCER1G, IGHV, IGHV1-2, IGHV1-46, IGHV1-69, IGHV2-5, IGHV2-70, IGHV3-11, IGHV3-13, IGHV3-23, IGHV3-30, IGHV3-33, IGHV3-48, IGHV3-53, IGHV3-7, IGHV3-9, IGHV4-34, IGHV4-39, IGHV4-59, IGHV7-81, IGKC, IGKV1-12, IGKV1-16, IGKV1-17, IGKV1-33, IGKV1-39, IGKV1-5, IGKV1D-12, IGKV1D-16, IGKV2-29, IGKV2-30, IGKV2D-28, IGKV2D-30, IGKV2D-40, IGKV3-11, IGKV3-15, IGKV3-20, IGKV3D-20, IGKV4-1, IGKV5-2, IGLC1, IGLC2, IGLC3, IGLC6, IGLC7, IGLV, IGLV1-40, IGLV1-44, IGLV1-47, IGLV1-51, IGLV2-11, IGLV2-14, IGLV2-23, IGLV2-8, IGLV3-1, IGLV3-19, IGLV3-21, IGLV3-25, IGLV3-27, IGLV6-57, IGLV7-43, MS4A2, V1-11, V1-13, V1-16, V1-20, V1-3, V1-5, V1-7, V1-9, V2-11, V2-15, V2-17, V2-19, V2-8, V3-2, V3-3, V3-4, V4-1, V4-2, V4-6, V5-1, V5-4, V5-6.